Curated chemical-gene interactions, Comparative Toxicogenomics Database
Organism: Homo sapiens

Interactions in context:
- AOX1 protein affects the metabolism of the compound (PMID 20444863)

Compound: zaleplon (MeSH C085665)
